Organism: Helicobacter acinonychis (strain Sheeba)

Sub-pathway: (S)-dihydroorotate from bicarbonate
Step 1 of 3: Carbamoyl phosphate synthase small chain, gene carA (Hac_1638), UniProt Q17VI1, EC 6.3.5.5
  hydrogencarbonate + L-glutamine + 2 ATP + H2O = carbamoyl phosphate + L-glutamate + 2 ADP + phosphate + 2 H(+) [RHEA:18633]
  L-glutamine + H2O = L-glutamate + NH4(+) [RHEA:15889]
  Evidence for the pathway: by sequence model
Step 2 of 3: Aspartate carbamoyltransferase catalytic subunit, gene pyrB (Hac_0799), UniProt Q17XN9, EC 2.1.3.2
  carbamoyl phosphate + L-aspartate = N-carbamoyl-L-aspartate + phosphate + H(+) [RHEA:20013]
  Function: Catalyzes the condensation of carbamoyl phosphate and aspartate to form carbamoyl aspartate and inorganic phosphate, the committed step in the de novo pyrimidine nucleotide biosynthesis pathway.
  Evidence for the pathway: by sequence model
Step 3 of 3: Dihydroorotase, gene pyrC (Hac_1431), UniProt Q17W17, EC 3.5.2.3
  (S)-dihydroorotate + H2O = N-carbamoyl-L-aspartate + H(+) [RHEA:24296]
  Cofactors: Zn(2+)
  Evidence for the pathway: by sequence model

Sub-pathway: orotate from (S)-dihydroorotate (quinone route)
Step 1 of 1: Dihydroorotate dehydrogenase (quinone), gene pyrD (Hac_1115), UniProt Q17WU9, EC 1.3.5.2
  (S)-dihydroorotate + a quinone = orotate + a quinol [RHEA:30187]
  Cofactors: FMN
  Location: Cell membrane; Peripheral membrane protein
  Function: Catalyzes the conversion of dihydroorotate to orotate with quinone as electron acceptor.
  Evidence for the pathway: by sequence model

Sub-pathway: UMP from orotate
Step 1 of 2: Orotate phosphoribosyltransferase, gene pyrE (Hac_0228), UniProt Q17Z49, EC 2.4.2.10
  orotidine 5'-phosphate + diphosphate = orotate + 5-phospho-alpha-D-ribose 1-diphosphate [RHEA:10380]
  Cofactors: Mg(2+)
  Function: Catalyzes the transfer of a ribosyl phosphate group from 5-phosphoribose 1-diphosphate to orotate, leading to the formation of orotidine monophosphate (OMP).
  Evidence for the pathway: by sequence model

Pathway: UMP biosynthesis via de novo pathway (pyrimidine metabolism) in Helicobacter acinonychis (strain Sheeba).
